Possible Homo sapiens genes, matched automatically to the figure's text: EDNRA, AVP, CAD, RHOA, PTGIR, ADM, CNP

Caption: Signal pathways related to CALD1 mapped by KEGG database. CALD1 participates in vascular smooth muscle contraction and calcium signaling pathways. MAPK signaling pathway related proteins, such as MAPK and ERK, regulat CALD1 by phosphorylation, which regulates muscle contraction. The abbreviation CALD1 is CAD and marked in a red box
Paper: Upregulation of CALD1 predicted a poor prognosis for platinum-treated ovarian cancer and revealed it as a potential therapeutic resistance target. Wei Li, et al. BMC Genomics. 2024;25(NA). PMC10870461, F16
Pathway figure: Signal pathways related to CALD1 mapped by KEGG database
